# Adenylate cyclase type 1  ADCY1 (Adenylate cyclase type 1, ADCY1, UniProt Q08828)

Organism: Homo sapiens
EC: 4.6.1.1

## Function
This is a calmodulin-sensitive adenylyl cyclase. May be involved in regulatory processes in the central nervous system. It may play a role in memory acquisition and learning.

## Reactions it takes part in
Beta-1 adrenergic receptor  ADRB1 => Adenylate cyclase type 1  ADCY1
Adenylate cyclase type 1  ADCY1 + Adenosine triphosphate => cAMP

## Regulation
Beta-1 adrenergic receptor inhibits (-) Adenylate cyclase type 1  ADCY1
[Propranolol:Beta-1 adrenergic receptor] inhibits (-) Adenylate cyclase type 1  ADCY1